Pathway: NAD(+) biosynthesis
Organism: Thermotoga maritima (strain ATCC 43589 / DSM 3109 / JCM 10099 / NBRC 100826 / MSB8)

Class: Cofactor biosynthesis

Sub-pathway: deamido-NAD(+) from nicotinate D-ribonucleotide
Step 1 of 1: Probable nicotinate-nucleotide adenylyltransferase, gene nadD (TM_0097), UniProt Q9WXV2, EC 2.7.7.18
  nicotinate beta-D-ribonucleotide + ATP + H(+) = deamido-NAD(+) + diphosphate [RHEA:22860]
  Function: Catalyzes the reversible adenylation of nicotinate mononucleotide (NaMN) to nicotinic acid adenine dinucleotide (NaAD).

Sub-pathway: NAD(+) from deamido-NAD(+) (L-Gln route)
Step 1 of 1: Glutamine-dependent NAD(+) synthetase, gene nadE2 (TM_1253), UniProt Q9X0Y0, EC 6.3.5.1
  deamido-NAD(+) + L-glutamine + ATP + H2O = L-glutamate + AMP + diphosphate + NAD(+) + H(+) [RHEA:24384]
  Evidence for the pathway: by sequence model

Sub-pathway: NAD(+) from deamido-NAD(+) (ammonia route)
Step 1 of 1: NH(3)-dependent NAD(+) synthetase, gene nadE1 (TM_0645), UniProt Q9WZB3, EC 6.3.1.5
  deamido-NAD(+) + NH4(+) + ATP = AMP + diphosphate + NAD(+) + H(+) [RHEA:21188]
  Function: Catalyzes the ATP-dependent amidation of deamido-NAD to form NAD. Uses ammonia as a nitrogen source.
  Evidence for the pathway: by sequence model

Sub-pathway: iminoaspartate from L-aspartate (dehydrogenase route)
Step 1 of 1: L-aspartate dehydrogenase, gene nadX (TM_1643), UniProt Q9X1X6, EC 1.4.1.21
  L-aspartate + NADP(+) + H2O = oxaloacetate + NH4(+) + NADPH + H(+) [RHEA:11784] PMID:12496312
  L-aspartate + NAD(+) + H2O = oxaloacetate + NH4(+) + NADH + H(+) [RHEA:11788] PMID:12496312
  Regulation: Competitively inhibited by L-malate and NH(4)(+).
  Evidence for the pathway: by sequence model

Sub-pathway: quinolinate from iminoaspartate
Step 1 of 1: Quinolinate synthase, gene nadA (TM_1644), UniProt Q9X1X7, EC 2.5.1.72
  iminosuccinate + dihydroxyacetone phosphate => quinolinate + phosphate + 2 H2O + H(+) [RHEA:25888]
  Cofactors: [4Fe-4S] cluster
  Regulation: Inhibited by 4,5 dithiohydroxyphthalic acid (DTHPA) analogs, which bind to the catalytic iron site of the [4Fe-4S] cluster.
  Location: Cytoplasm
  Evidence for the pathway: curator inference
